7,8-dihydroneopterin triphosphate biosynthesis in Janthinobacterium sp. (strain Marseille) (Minibacterium massiliensis)

Class: Cofactor biosynthesis

Sub-pathway: 7,8-dihydroneopterin triphosphate from GTP
Step 1 of 1: GTP cyclohydrolase 1, gene folE (mma_1859), UniProt A6SZ52, EC 3.5.4.16
  GTP + H2O = 7,8-dihydroneopterin 3'-triphosphate + formate + H(+) [RHEA:17473]
  Evidence for the pathway: by sequence model
Step 1 of 1: GTP cyclohydrolase FolE2, gene folE2 (mma_0332), UniProt A6SUS5, EC 3.5.4.16
  GTP + H2O = 7,8-dihydroneopterin 3'-triphosphate + formate + H(+) [RHEA:17473]
  Evidence for the pathway: by sequence model
